One subsystem of iAM_Pv461, a genome-scale metabolic model of Plasmodium vivax Sal-1: 54 reactions and 33 genes.
The model file names no subsystems; reactions are grouped by the subsystem or pathway that their identifiers have in BiGG, VMH, KEGG or MetaCyc, so a group may be only a fragment of its pathway.

1. Guanylate cyclase, EC 4.6.1.2, 4.6.1.1
   GTP -> 3',5'-Cyclic GMP + Diphosphate  (cytosol)
   Genes: PVX_114990 or PVX_092535
   Rhea 13668, 13667; KEGG R00434; MetaNetX MNXR100463

2. 3',5'-cyclic-nucleotide phosphodiesterase, EC 3.1.4.35, 3.1.4.17
   3',5'-Cyclic GMP + H2O -> GMP + H+  (cytosol)
   Genes: PVX_122890 or PVX_116945 or PVX_100900 or PVX_084505
   Rhea 16957, 16958; KEGG R01234; MetaNetX MNXR100078

3. Guanylate kinase (GMP:ATP), EC 2.7.4.8
   ATP + GMP <-> ADP + GDP  (cytosol)
   Genes: PVX_099895 or PVX_101455
   Rhea 20783, 20782; KEGG R00332; MetaNetX MNXR100144

4. 5'-nucleotidase (GMP), EC 3.1.3.5
   GMP + H2O -> Guanosine + Phosphate  (cytosol)
   Genes: PVX_084340
   Rhea 27715, 27716; KEGG R01227; MetaNetX MNXR100381

5. Purine-nucleoside phosphorylase (Guanosine), EC 2.4.2.15, 2.4.2.1
   Guanosine + Phosphate <-> Guanine + Alpha-D-Ribose 1-phosphate  (cytosol)
   Genes: PVX_080575
   Rhea 13236, 13234; KEGG R02147; MetaNetX MNXR103345

6. Guanine phosphoribosyltransferase, EC 2.4.2.8, 2.4.2.7, 2.4.2.22
   Guanine + 5-Phospho-alpha-D-ribose 1-diphosphate -> GMP + Diphosphate  (cytosol)
   Genes: PVX_094840
   Rhea 25427, 25426; KEGG R01229; MetaNetX MNXR100409

7. Purine-nucleoside phosphorylase (Deoxyguanosine), EC 2.4.2.1, 2.4.2.4
   Deoxyguanosine + Phosphate <-> 2-Deoxy-D-ribose 1-phosphate + Guanine  (cytosol)
   Genes: PVX_080575
   Rhea 27741, 27738; KEGG R01969; MetaNetX MNXR103346

8. Purine-nucleoside phosphorylase (Deoxyadenosine), EC 2.4.2.1
   Deoxyadenosine + Phosphate <-> 2-Deoxy-D-ribose 1-phosphate + Adenine  (cytosol)
   Genes: PVX_080575
   Rhea 27743, 27742; KEGG R02557; MetaNetX MNXR103344

9. Purine-nucleoside phosphorylase (Deoxyinosine), EC 2.4.2.1, 2.4.2.4
   Deoxyinosine + Phosphate <-> 2-Deoxy-D-ribose 1-phosphate + Hypoxanthine  (cytosol)
   Genes: PVX_080575
   Rhea 27750, 27751; KEGG R02748; MetaNetX MNXR103348

10. Hypoxanthine phosphoribosyltransferase (Hypoxanthine), EC 2.4.2.8
   Hypoxanthine + 5-Phospho-alpha-D-ribose 1-diphosphate -> IMP + Diphosphate  (cytosol)
   Genes: PVX_094840
   Rhea 17976, 17974; KEGG R01132; MetaNetX MNXR100752

11. 5'-nucleotidase (IMP), EC 3.1.3.5, 3.1.3.99
   H2O + IMP -> Inosine + Phosphate  (cytosol)
   Genes: PVX_084340
   Rhea 27721, 27718; KEGG R01126; MetaNetX MNXR102030

12. Purine-nucleoside phosphorylase (Inosine), EC 2.4.2.15, 2.4.2.1
   Inosine + Phosphate <-> Hypoxanthine + Alpha-D-Ribose 1-phosphate  (cytosol)
   Genes: PVX_080575
   Rhea 27649, 27647; KEGG R01863; MetaNetX MNXR103347

13. Pyrimidine-nucleoside phosphorylase (uracil), EC 2.4.2.3, 2.4.2.2
   Phosphate + Uridine <-> Alpha-D-Ribose 1-phosphate + Uracil  (cytosol)
   Genes: PVX_080575
   Rhea 24391, 24388; KEGG R01876; MetaNetX MNXR103377

14. Purine-nucleoside phosphorylase (Xanthosine), EC 2.4.2.1, 2.4.2.-
   Phosphate + Xanthosine <-> Alpha-D-Ribose 1-phosphate + Xanthine  (cytosol)
   Genes: PVX_080575
   Rhea 27639, 27638; KEGG R02297; MetaNetX MNXR103349

15. Xanthine phosphoribosyltransferase, EC 2.4.2.8, 2.4.2.22
   5-Phospho-alpha-D-ribose 1-diphosphate + Xanthine -> Diphosphate + Xanthosine 5'-phosphate  (cytosol)
   Genes: PVX_094840
   Rhea 10800, 10803; KEGG R02142; MetaNetX MNXR105243

16. Adenine phosphoribosyltransferase, EC 2.4.2.8, 2.4.2.7
   Adenine + 5-Phospho-alpha-D-ribose 1-diphosphate <-> AMP + Diphosphate  (cytosol)
   Rhea 16610, 16612; KEGG R00190; MetaNetX MNXR95482

17. Nucleoside diphosphatase  ADP, EC 3.6.1.5, 3.1.3.2, 3.6.1.9, 3.6.1.53, 3.6.1.15
   ADP + H2O -> AMP + H+ + Phosphate  (cytosol)
   Genes: PVX_122960
   KEGG R00122; MetaNetX MNXR96129

18. Nucleoside diphosphatase  GDP, EC 3.6.1.6, 3.6.1.5, 3.6.1.42
   GDP + H2O -> GMP + H+ + Phosphate  (cytosol)
   Genes: PVX_116770 or PVX_083350
   Rhea 22159, 22156; KEGG R00328; MetaNetX MNXR101928

19. Nucleoside-diphosphate kinase (ATP:GDP), EC 2.7.4.6
   ATP + GDP <-> ADP + GTP  (cytosol)
   Genes: PVX_113450 or PVX_115285
   Rhea 27689, 27686; KEGG R00330; MetaNetX MNXR96119

20. Nucleoside-diphosphate kinase (ATP:UDP), EC 2.7.4.6
   ATP + UDP <-> ADP + UTP  (cytosol)
   Genes: PVX_115285 or PVX_113450
   Rhea 25101, 25098; KEGG R00156; MetaNetX MNXR101935

21. UMP kinase, EC 2.7.4.4, 2.7.4.22, 2.7.4.14
   ATP + UMP <-> ADP + UDP  (cytosol)
   Genes: PVX_081230
   Rhea 24400, 24402; KEGG R00158; MetaNetX MNXR105118

22. Cytidylate kinase (CMP), EC 2.7.4.25, 2.7.4.14
   ATP + CMP <-> ADP + CDP  (cytosol)
   Genes: PVX_081230
   Rhea 11603, 11601; KEGG R00512; MetaNetX MNXR97047

23. Nucleoside-diphosphate kinase (ATP:CDP), EC 2.7.4.6
   ATP + CDP <-> ADP + CTP  (cytosol)
   Genes: PVX_115285 or PVX_113450
   Rhea 25240, 25239; KEGG R00570; MetaNetX MNXR101936

24. Nucleoside-triphosphatase (CTP), EC 3.6.1.5, 3.6.1.15
   CTP + H2O -> CDP + H+ + Phosphate  (cytosol)
   Genes: PVX_122960
   Rhea 29389, 29387; KEGG R00569; MetaNetX MNXR102045

25. Ribonucleoside-diphosphate reductase (CDP), EC 1.17.4.1
   CDP + Reduced thioredoxin -> DCDP + H2O + Oxidized thioredoxin  (cytosol)
   Genes: PVX_084685 and PVX_086155 and PVX_095010 and PVX_117605
   KEGG R02024; MetaNetX MNXR104064

26. Nucleoside-diphosphate kinase (ATP:dCDP), EC 2.7.4.6
   ATP + DCDP <-> ADP + DCTP  (cytosol)
   Genes: PVX_115285 or PVX_113450
   Rhea 27678, 27681; KEGG R02326; MetaNetX MNXR101939

27. DCTP deaminase, EC 3.5.4.13
   DCTP + H2O + H+ -> DUTP + Ammonium  (cytosol)
   Genes: PVX_083365
   Rhea 22683, 22681; KEGG R02325; MetaNetX MNXR97201

28. DUTP diphosphatase, EC 3.6.1.-, 3.6.1.23, 3.6.1.9
   DUTP + H2O -> DUMP + H+ + Diphosphate  (cytosol)
   Genes: PVX_091970
   Rhea 10251, 10249; KEGG R02100; MetaNetX MNXR97822

29. Thymidylate synthase, EC 2.1.1.45
   DUMP + 5,10-Methylenetetrahydrofolate -> 7,8-Dihydrofolate + DTMP  (cytosol)
   Genes: PVX_089950
   Rhea 12106, 12104; KEGG R02101; MetaNetX MNXR104889

30. DTMP kinase, EC 2.7.4.13, 2.7.4.12, 2.7.4.9
   ATP + DTMP <-> ADP + DTDP  (cytosol)
   Genes: PVX_101455
   Rhea 13520, 13518; KEGG R02094; MetaNetX MNXR97804

31. Nucleoside-diphosphate kinase (ATP:dTDP), EC 2.7.4.6
   ATP + DTDP <-> ADP + DTTP  (cytosol)
   Genes: PVX_115285 or PVX_113450
   Rhea 27682, 27684; KEGG R02093; MetaNetX MNXR101937

32. Uridylate kinase (dUMP), EC 2.7.4.13, 2.7.4.4, 2.7.4.9
   ATP + DUMP <-> ADP + DUDP  (cytosol)
   Genes: PVX_101455
   Rhea 30658, 30655; KEGG R02098; MetaNetX MNXR105160

33. Nucleoside-diphosphate kinase (ATP:dUDP), EC 2.7.4.6
   ATP + DUDP <-> ADP + DUTP  (cytosol)
   Genes: PVX_113450 or PVX_115285
   Rhea 28584, 28583; KEGG R02331; MetaNetX MNXR101938

34. Cytidylate kinase (dCMP), EC 2.7.4.13, 2.7.4.14, 2.7.4.25
   ATP + DCMP <-> ADP + DCDP  (cytosol)
   Genes: PVX_081230
   Rhea 25096, 25094; KEGG R01665; MetaNetX MNXR97053

35. Ribonucleoside-diphosphate reductase (CDP) (glutaredoxin)
   CDP + Glutaredoxin (reduced) -> DCDP + Glutaredoxin (oxidized) + H2O  (cytosol)
   Genes: PVX_084685 and PVX_086155 and PVX_095010 and PVX_119440
   MetaNetX MNXR104065

36. Deoxyadenosine deaminase, EC 3.5.4.4
   Deoxyadenosine + H2O + H+ -> Deoxyinosine + Ammonium  (cytosol)
   Genes: PVX_111245
   Rhea 28193, 28190; KEGG R02556; MetaNetX MNXR97076

37. Deoxyadenylate kinase, EC 2.7.4.11, 2.7.4.13, 2.7.4.3
   ATP + DAMP <-> ADP + DADP  (cytosol)
   Genes: PVX_094660 or PVX_081255 or PVX_119415 or PVX_089565
   Rhea 23100, 23103; KEGG R01547; MetaNetX MNXR96117

38. Nucleoside-diphosphate kinase (ATP:dADP), EC 2.7.4.6
   ATP + DADP <-> ADP + DATP  (cytosol)
   Genes: PVX_115285 or PVX_113450
   Rhea 27675, 27674; KEGG R01137; MetaNetX MNXR101940

39. Nicotinate-nucleotide adenylyltransferase, EC 2.7.7.18, 2.7.7.1
   ATP + H+ + Nicotinate D-ribonucleotide -> Deamino-NAD+ + Diphosphate  (cytosol)
   Genes: PVX_116500
   Rhea 22863, 22861; KEGG R03005; MetaNetX MNXR101978

40. 5'-nucleotidase (AMP), EC 3.1.3.5
   AMP + H2O -> Adenosine + Phosphate  (cytosol)
   Genes: PVX_122960
   Rhea 29376, 29378; KEGG R00183; MetaNetX MNXR102037

41. Adenosine deaminase, EC 3.5.4.4
   Adenosine + H2O + H+ -> Inosine + Ammonium  (cytosol)
   Genes: PVX_111245
   Rhea 24411, 24408; KEGG R01560; MetaNetX MNXR95432

42. Ribonucleoside-diphosphate reductase (ADP), EC 1.17.4.1
   ADP + Reduced thioredoxin -> DADP + H2O + Oxidized thioredoxin  (cytosol)
   Genes: PVX_084685 and PVX_086155 and PVX_095010 and PVX_117605
   KEGG R02017; MetaNetX MNXR104060

43. Ribonucleoside-diphosphate reductase (ADP) (glutaredoxin)
   ADP + Glutaredoxin (reduced) -> DADP + Glutaredoxin (oxidized) + H2O  (cytosol)
   Genes: PVX_084685 and PVX_086155 and PVX_095010 and PVX_119440
   MetaNetX MNXR104061

44. Ribonucleoside-diphosphate reductase (GDP), EC 1.17.4.1
   GDP + Reduced thioredoxin -> DGDP + H2O + Oxidized thioredoxin  (cytosol)
   Genes: PVX_084685 and PVX_086155 and PVX_095010 and PVX_117605
   KEGG R02019; MetaNetX MNXR104062

45. Nucleoside diphosphatase  dGDP, EC 3.1.3.5, 3.6.1.6
   DGDP + H2O -> DGMP + H+ + Phosphate  (cytosol)
   Genes: PVX_116770 or PVX_083350
   MetaNetX MNXR101929

46. Deoxyguanylate kinase (dGMP:ATP), EC 2.7.4.13, 2.7.4.12, 2.7.4.8
   ATP + DGMP <-> ADP + DGDP  (cytosol)
   Genes: PVX_099895 or PVX_101455
   Rhea 12697, 12699; KEGG R02090; MetaNetX MNXR97320

47. Nucleoside-diphosphate kinase (ATP:dGDP), EC 2.7.4.6
   ATP + DGDP <-> ADP + DGTP  (cytosol)
   Genes: PVX_115285 or PVX_113450
   Rhea 27692, 27690; KEGG R01857; MetaNetX MNXR96118

48. Ribonucleoside-diphosphate reductase (GDP) (glutaredoxin)
   GDP + Glutaredoxin (reduced) -> DGDP + Glutaredoxin (oxidized) + H2O  (cytosol)
   Genes: PVX_084685 and PVX_086155 and PVX_095010 and PVX_119440
   MetaNetX MNXR104063

49. Ribonucleoside-diphosphate reductase (UDP), EC 1.17.4.1
   Reduced thioredoxin + UDP -> DUDP + H2O + Oxidized thioredoxin  (cytosol)
   Genes: PVX_084685 and PVX_086155 and PVX_095010 and PVX_117605
   KEGG R02018; MetaNetX MNXR104066

50. Ribonucleoside-diphosphate reductase (UDP) (glutaredoxin)
   Glutaredoxin (reduced) + UDP -> DUDP + Glutaredoxin (oxidized) + H2O  (cytosol)
   Genes: PVX_084685 and PVX_086155 and PVX_095010 and PVX_119440
   MetaNetX MNXR104067

51. ADPribose diphosphatase, EC 3.6.1.13
   ADPribose + H2O -> AMP + 2 H+ + Alpha-D-Ribose 5-phosphate  (cytosol)
   MetaNetX MNXR95480

52. Adenylate kinase, EC 2.7.4.3
   AMP + ATP <-> 2 ADP  (cytosol)
   Genes: PVX_094660 or PVX_081255 or PVX_119415 or PVX_089565
   Rhea 12975, 12973; KEGG R00127; MetaNetX MNXR95450

53. Adenylate cyclase, EC 4.6.1.1
   ATP -> CAMP + Diphosphate  (cytosol)
   Genes: PVX_086205 or PVX_093610
   Rhea 15389, 15390; KEGG R00089; MetaNetX MNXR95444

54. 3',5'-cyclic-nucleotide phosphodiesterase, EC 3.1.4.53, 3.1.4.17
   CAMP + H2O -> AMP + H+  (cytosol)
   Genes: PVX_122890 or PVX_116945 or PVX_100900
   Rhea 25278, 25280; KEGG R00191; MetaNetX MNXR95886

Genes: PVX_101455, PVX_091970, PVX_099895, PVX_114990, PVX_092535, PVX_094840, PVX_122960, PVX_116770, PVX_083350, PVX_113450, PVX_115285, PVX_089950, PVX_081230, PVX_111245, PVX_094660, PVX_081255, PVX_119415, PVX_089565, PVX_083365, PVX_116500, PVX_084340, PVX_122890, PVX_116945, PVX_100900, PVX_084505, PVX_080575, PVX_084685, PVX_086155, PVX_095010, PVX_117605, PVX_119440, PVX_086205, PVX_093610

Subsystem: Nucleotide Salvage Pathway